MNXR105761: Y+LAT2 Utilized transport

Reaction: L-asparagine [side 1] + Na(+) [side 1] + L-tryptophan [side 2] = L-asparagine [side 2] + Na(+) [side 2] + L-tryptophan [side 1]
Mass and charge balanced. Transport between compartments.
Compounds:
- L-asparagine (MNXM1107821; chebi:58048), C4H8N2O3, charge 0, SMILES NC(=O)C[C@H]([NH3+])C(=O)[O-]
- Na(+) (MNXM27; chebi:29101), Na, charge 1, SMILES [Na+]
- L-tryptophan (MNXM741553; chebi:57912), C11H12N2O2, charge 0, SMILES [NH3+][C@@H](CC1=CNC2=C1C=CC=C2)C(=O)[O-]

The same reaction in each source database:
- BiGG r1842 (Y+LAT2 Utilized transport): L-Asparagine [cytosol] + Sodium [cytosol] + L-Tryptophan [extracellular] = L-Tryptophan [cytosol] + L-Asparagine [extracellular] + Sodium [extracellular]
- VMH r1842: Sodium [extracellular] + L-asparagine [extracellular] + L-tryptophan [cytosol] => Sodium [cytosol] + L-asparagine [cytosol] + L-tryptophan [extracellular]
